sn-glycerol-1-phosphate dehydrogenase
Rhea reaction RHEA:21412

Enzyme classification: EC 1.1.1.261, sn-glycerol-1-phosphate dehydrogenase
Equation: sn-glycerol 1-phosphate + NAD(+) = dihydroxyacetone phosphate + NADH + H(+)
Left side:
- sn-glycerol 1-phosphate [sn-glycerol 1-phosphate(2−)]: CHEBI:57685; formula C3H7O6P, charge -2; SMILES O=P([O-])([O-])OC[C@@H](O)CO
- NAD(+) [NAD(1−)]: CHEBI:57540; formula C21H26N7O14P2, charge -1; SMILES NC(=O)c1ccc[n+]([C@@H]2O[C@H](COP(=O)([O-])OP(=O)([O-])OC[C@H]3O[C@@H](n4cnc5c(N)ncnc54)[C@H](O)[C@@H]3O)[C@@H](O)[C@H]2O)c1
Right side:
- dihydroxyacetone phosphate [glycerone phosphate(2−)]: CHEBI:57642; formula C3H5O6P, charge -2; SMILES O=C(CO)COP(=O)([O-])[O-]
- NADH [NADH(2−)]: CHEBI:57945; formula C21H27N7O14P2, charge -2; SMILES NC(=O)C1=CN([C@@H]2O[C@H](COP(=O)([O-])OP(=O)([O-])OC[C@H]3O[C@@H](n4cnc5c(N)ncnc54)[C@H](O)[C@@H]3O)[C@@H](O)[C@H]2O)C=CC1
- H(+) [hydron]: CHEBI:15378; formula H, charge 1; SMILES [H+]
Reaction SMILES (left to right): O=P([O-])([O-])OC[C@@H](O)CO.NC(=O)C1=CC=C[N+]([C@@H]2O[C@H](COP(=O)([O-])OP(=O)([O-])OC[C@H]3O[C@@H](N4C=NC5=C4N=CN=C5N)[C@H](O)[C@@H]3O)[C@@H](O)[C@H]2O)=C1>>O=C(CO)COP(=O)([O-])[O-].NC(=O)C1=CN([C@@H]2O[C@H](COP(=O)([O-])OP(=O)([O-])OC[C@H]3O[C@@H](N4C=NC5=C4N=CN=C5N)[C@H](O)[C@@H]3O)[C@@H](O)[C@H]2O)C=CC1.[H+]
Status: approved, chemically balanced.
Gene Ontology function: GO:0106357 glycerol-1-phosphate dehydrogenase (NAD+) activity
Cross-references: MetaCyc 1.1.1.261-RXN; KEGG R05679

Enzymes curated in Swiss-Prot (68 proteins, 68 organisms):
- Aeropyrum pernix (strain ATCC 700893 / DSM 11879 / JCM 9820 / NBRC 100138 / K1): egsA, Glycerol-1-phosphate dehydrogenase [NAD(P)+] (Q9YER2; experimental; PMID:11846799)
- Archaeoglobus fulgidus (strain ATCC 49558 / DSM 4304 / JCM 9628 / NBRC 100126 / VC-16): egsA, Glycerol-1-phosphate dehydrogenase [NAD(P)+] (O28599; experimental; PMID:19558961)
- Bacillus subtilis (strain 168): egsA, Glycerol-1-phosphate dehydrogenase [NAD(P)+] (P94527; experimental; PMID:18558723)
- Methanothermobacter thermautotrophicus (strain ATCC 29096 / DSM 1053 / JCM 10044 / NBRC 100330 / Delta H) (Methanobacterium thermoautotrophicum): egsA, Glycerol-1-phosphate dehydrogenase [NAD(P)+] (P72010; experimental; PMID:9348086)
- Bacillus licheniformis (strain ATCC 14580 / DSM 13 / JCM 2505 / CCUG 7422 / NBRC 12200 / NCIMB 9375 / NCTC 10341 / NRRL NRS-1264 / Gibson 46): egsA, Glycerol-1-phosphate dehydrogenase [NAD(P)+] (Q65GC3; by sequence model)
- Bacillus velezensis (strain DSM 23117 / BGSC 10A6 / LMG 26770 / FZB42) (Bacillus amyloliquefaciens subsp. plantarum): egsA, Glycerol-1-phosphate dehydrogenase [NAD(P)+] (A7Z7G4; by sequence model)
- Caldivirga maquilingensis (strain ATCC 700844 / DSM 13496 / JCM 10307 / IC-167): egsA, Glycerol-1-phosphate dehydrogenase [NAD(P)+] (A8MC03; by sequence model)
- Cenarchaeum symbiosum (strain A): egsA, Glycerol-1-phosphate dehydrogenase [NAD(P)+] (A0RXV2; by sequence model)
- Geobacillus stearothermophilus (Bacillus stearothermophilus): egsA, Glycerol-1-phosphate dehydrogenase [NAD(P)+] (B3EYN8; by sequence model)
- Geobacillus thermodenitrificans (strain NG80-2): egsA, Glycerol-1-phosphate dehydrogenase [NAD(P)+] (A4IP94; by sequence model)
- Halalkalibacterium halodurans (strain ATCC BAA-125 / DSM 18197 / FERM 7344 / JCM 9153 / C-125) (Bacillus halodurans): egsA, Glycerol-1-phosphate dehydrogenase [NAD(P)+] (Q9KBR3; by sequence model)
- Haloarcula marismortui (strain ATCC 43049 / DSM 3752 / JCM 8966 / VKM B-1809) (Halobacterium marismortui): egsA, Glycerol-1-phosphate dehydrogenase [NAD(P)+] (Q5V5G2; by sequence model)
- Halobacterium salinarum (strain ATCC 29341 / DSM 671 / R1): egsA, Glycerol-1-phosphate dehydrogenase [NAD(P)+] (B0R3A6; by sequence model)
- Halobacterium salinarum (strain ATCC 700922 / JCM 11081 / NRC-1) (Halobacterium halobium): egsA, Glycerol-1-phosphate dehydrogenase [NAD(P)+] (Q9HS49; by sequence model)
- Haloquadratum walsbyi (strain DSM 16790 / HBSQ001): egsA, Glycerol-1-phosphate dehydrogenase [NAD(P)+] (Q18JW6; by sequence model)
- Halorubrum lacusprofundi (strain ATCC 49239 / DSM 5036 / JCM 8891 / ACAM 34): egsA, Glycerol-1-phosphate dehydrogenase [NAD(P)+] (B9LUA0; by sequence model)
- Hyperthermus butylicus (strain DSM 5456 / JCM 9403 / PLM1-5): egsA, Glycerol-1-phosphate dehydrogenase [NAD(P)+] (A2BN26; by sequence model)
- Ignicoccus hospitalis (strain KIN4/I / DSM 18386 / JCM 14125): egsA, Glycerol-1-phosphate dehydrogenase [NAD(P)+] (A8ABP9; by sequence model)
- Korarchaeum cryptofilum (strain OPF8): egsA, Glycerol-1-phosphate dehydrogenase [NAD(P)+] (B1L7K1; by sequence model)
- Metallosphaera sedula (strain ATCC 51363 / DSM 5348 / JCM 9185 / NBRC 15509 / TH2): egsA, Glycerol-1-phosphate dehydrogenase [NAD(P)+] (A4YIZ1; by sequence model)
- Methanobrevibacter smithii (strain ATCC 35061 / DSM 861 / OCM 144 / PS): egsA, Glycerol-1-phosphate dehydrogenase [NAD(P)+] (A5UJW3; by sequence model)
- Methanocaldococcus jannaschii (strain ATCC 43067 / DSM 2661 / JAL-1 / JCM 10045 / NBRC 100440) (Methanococcus jannaschii): egsA, Glycerol-1-phosphate dehydrogenase [NAD(P)+] (Q58122; by sequence model)
- Methanocella arvoryzae (strain DSM 22066 / NBRC 105507 / MRE50): egsA, Glycerol-1-phosphate dehydrogenase [NAD(P)+] (Q0W4M8; by sequence model)
- Methanococcoides burtonii (strain DSM 6242 / NBRC 107633 / OCM 468 / ACE-M): egsA, Glycerol-1-phosphate dehydrogenase [NAD(P)+] (Q12X59; by sequence model)
- Methanococcus aeolicus (strain ATCC BAA-1280 / DSM 17508 / OCM 812 / Nankai-3): egsA, Glycerol-1-phosphate dehydrogenase [NAD(P)+] (A6UUD2; by sequence model)
- Methanococcus maripaludis (strain C5 / ATCC BAA-1333): egsA, Glycerol-1-phosphate dehydrogenase [NAD(P)+] (A4FZY2; by sequence model)
- Methanococcus maripaludis (strain C6 / ATCC BAA-1332): egsA, Glycerol-1-phosphate dehydrogenase [NAD(P)+] (A9A874; by sequence model)
- Methanococcus maripaludis (strain C7 / ATCC BAA-1331): egsA, Glycerol-1-phosphate dehydrogenase [NAD(P)+] (A6VIL2; by sequence model)
- Methanococcus maripaludis (strain DSM 14266 / JCM 13030 / NBRC 101832 / S2 / LL): egsA, Glycerol-1-phosphate dehydrogenase [NAD(P)+] (Q6M0P4; by sequence model)
- Methanococcus vannielii (strain ATCC 35089 / DSM 1224 / JCM 13029 / OCM 148 / SB): egsA, Glycerol-1-phosphate dehydrogenase [NAD(P)+] (A6URL4; by sequence model)
- Methanocorpusculum labreanum (strain ATCC 43576 / DSM 4855 / Z): egsA, Glycerol-1-phosphate dehydrogenase [NAD(P)+] (A2ST19; by sequence model)
- Methanoculleus marisnigri (strain ATCC 35101 / DSM 1498 / JR1): egsA, Glycerol-1-phosphate dehydrogenase [NAD(P)+] (A3CX71; by sequence model)
- Methanopyrus kandleri (strain AV19 / DSM 6324 / JCM 9639 / NBRC 100938): egsA, Glycerol-1-phosphate dehydrogenase [NAD(P)+] (Q8TW08; by sequence model)
- Methanoregula boonei (strain DSM 21154 / JCM 14090 / 6A8): egsA, Glycerol-1-phosphate dehydrogenase [NAD(P)+] (A7I9R4; by sequence model)
- Methanosarcina acetivorans (strain ATCC 35395 / DSM 2834 / JCM 12185 / C2A): egsA, Glycerol-1-phosphate dehydrogenase [NAD(P)+] (Q8TJU1; by sequence model)
- Methanosarcina barkeri (strain Fusaro / DSM 804): egsA, Glycerol-1-phosphate dehydrogenase [NAD(P)+] (Q46FR7; by sequence model)
- Methanosarcina mazei (strain ATCC BAA-159 / DSM 3647 / Goe1 / Go1 / JCM 11833 / OCM 88) (Methanosarcina frisia): egsA, Glycerol-1-phosphate dehydrogenase [NAD(P)+] (Q8PZA4; by sequence model)
- Methanosphaera stadtmanae (strain ATCC 43021 / DSM 3091 / JCM 11832 / MCB-3): egsA, Glycerol-1-phosphate dehydrogenase [NAD(P)+] (Q2NFL8; by sequence model)
- Methanosphaerula palustris (strain ATCC BAA-1556 / DSM 19958 / E1-9c): egsA, Glycerol-1-phosphate dehydrogenase [NAD(P)+] (B8GGP5; by sequence model)
- Methanospirillum hungatei JF-1 (strain ATCC 27890 / DSM 864 / NBRC 100397 / JF-1): egsA, Glycerol-1-phosphate dehydrogenase [NAD(P)+] (Q2FPC7; by sequence model)
- Methanothrix thermoacetophila (strain DSM 6194 / JCM 14653 / NBRC 101360 / PT) (Methanosaeta thermophila): egsA, Glycerol-1-phosphate dehydrogenase [NAD(P)+] (A0B5P3; by sequence model)
- Natronomonas pharaonis (strain ATCC 35678 / DSM 2160 / CIP 103997 / JCM 8858 / NBRC 14720 / NCIMB 2260 / Gabara) (Halobacterium pharaonis): egsA, Glycerol-1-phosphate dehydrogenase [NAD(P)+] (Q3ING6; by sequence model)
- Nitrosopumilus maritimus (strain SCM1): egsA, Glycerol-1-phosphate dehydrogenase [NAD(P)+] (A9A2U8; by sequence model)
- Picrophilus torridus (strain ATCC 700027 / DSM 9790 / JCM 10055 / NBRC 100828 / KAW 2/3): egsA, Glycerol-1-phosphate dehydrogenase [NAD(P)+] (Q6L0R7; by sequence model)
- Pyrobaculum aerophilum (strain ATCC 51768 / DSM 7523 / JCM 9630 / CIP 104966 / NBRC 100827 / IM2): egsA, Glycerol-1-phosphate dehydrogenase [NAD(P)+] (Q8ZWP5; by sequence model)
- Pyrobaculum arsenaticum (strain DSM 13514 / JCM 11321 / PZ6): egsA, Glycerol-1-phosphate dehydrogenase [NAD(P)+] (A4WLW1; by sequence model)
- Pyrobaculum calidifontis (strain DSM 21063 / JCM 11548 / VA1): egsA, Glycerol-1-phosphate dehydrogenase [NAD(P)+] (A3MTM6; by sequence model)
- Pyrobaculum islandicum (strain DSM 4184 / JCM 9189 / GEO3): egsA, Glycerol-1-phosphate dehydrogenase [NAD(P)+] (A1RV58; by sequence model)
- Pyrobaculum neutrophilum (strain DSM 2338 / JCM 9278 / NBRC 100436 / V24Sta) (Thermoproteus neutrophilus): egsA, Glycerol-1-phosphate dehydrogenase [NAD(P)+] (B1YCY7; by sequence model)
- Pyrococcus abyssi (strain GE5 / Orsay): egsA, Glycerol-1-phosphate dehydrogenase [NAD(P)+] (Q9V0V0; by sequence model)
- Pyrococcus furiosus (strain ATCC 43587 / DSM 3638 / JCM 8422 / Vc1): egsA, Glycerol-1-phosphate dehydrogenase [NAD(P)+] (Q8U147; by sequence model)
- Pyrococcus horikoshii (strain ATCC 700860 / DSM 12428 / JCM 9974 / NBRC 100139 / OT-3): egsA, Glycerol-1-phosphate dehydrogenase [NAD(P)+] (O59144; by sequence model)
- Saccharolobus islandicus (strain L.S.2.15 / Lassen #1) (Sulfolobus islandicus): egsA, Glycerol-1-phosphate dehydrogenase [NAD(P)+] (C3MQ22; by sequence model)
- Saccharolobus islandicus (strain M.14.25 / Kamchatka #1) (Sulfolobus islandicus): egsA, Glycerol-1-phosphate dehydrogenase [NAD(P)+] (C3MVE1; by sequence model)
- Saccharolobus islandicus (strain M.16.27) (Sulfolobus islandicus): egsA, Glycerol-1-phosphate dehydrogenase [NAD(P)+] (C3N5P0; by sequence model)
- Saccharolobus islandicus (strain M.16.4 / Kamchatka #3) (Sulfolobus islandicus): egsA, Glycerol-1-phosphate dehydrogenase [NAD(P)+] (C4KHB6; by sequence model)
- Saccharolobus islandicus (strain Y.G.57.14 / Yellowstone #1) (Sulfolobus islandicus): egsA, Glycerol-1-phosphate dehydrogenase [NAD(P)+] (C3NEA4; by sequence model)
- Saccharolobus islandicus (strain Y.N.15.51 / Yellowstone #2) (Sulfolobus islandicus): egsA, Glycerol-1-phosphate dehydrogenase [NAD(P)+] (C3NHE5; by sequence model)
- Saccharolobus solfataricus (strain ATCC 35092 / DSM 1617 / JCM 11322 / P2) (Sulfolobus solfataricus): egsA, Glycerol-1-phosphate dehydrogenase [NAD(P)+] (Q9UXE7; by sequence model)
- Shouchella clausii (strain KSM-K16) (Alkalihalobacillus clausii): egsA, Glycerol-1-phosphate dehydrogenase [NAD(P)+] (Q5WL08; by sequence model)
- Staphylothermus marinus (strain ATCC 43588 / DSM 3639 / JCM 9404 / F1): egsA, Glycerol-1-phosphate dehydrogenase [NAD(P)+] (A3DN28; by sequence model)
- Sulfolobus acidocaldarius (strain ATCC 33909 / DSM 639 / JCM 8929 / NBRC 15157 / NCIMB 11770): egsA, Glycerol-1-phosphate dehydrogenase [NAD(P)+] (Q4JB01; by sequence model)
- Sulfurisphaera tokodaii (strain DSM 16993 / JCM 10545 / NBRC 100140 / 7) (Sulfolobus tokodaii): egsA, Glycerol-1-phosphate dehydrogenase [NAD(P)+] (P58460; by sequence model)
- Thermococcus kodakarensis (strain ATCC BAA-918 / JCM 12380 / KOD1) (Pyrococcus kodakaraensis (strain KOD1)): egsA, Glycerol-1-phosphate dehydrogenase [NAD(P)+] (Q5JH91; by sequence model)
- Thermococcus sibiricus (strain DSM 12597 / MM 739): egsA, Glycerol-1-phosphate dehydrogenase [NAD(P)+] (C6A2E4; by sequence model)
- Thermofilum pendens (strain DSM 2475 / Hrk 5): egsA, Glycerol-1-phosphate dehydrogenase [NAD(P)+] (A1RZJ9; by sequence model)
- Thermoplasma acidophilum (strain ATCC 25905 / DSM 1728 / JCM 9062 / NBRC 15155 / AMRC-C165): egsA, Glycerol-1-phosphate dehydrogenase [NAD(P)+] (Q9HJ16; by sequence model)
- Thermoplasma volcanium (strain ATCC 51530 / DSM 4299 / JCM 9571 / NBRC 15438 / GSS1): egsA, Glycerol-1-phosphate dehydrogenase [NAD(P)+] (Q979B1; by sequence model)

Literature: PMID:9348086, PMID:15876564, PMID:19558961, PMID:18558723, PMID:11846799
